Organism: Leuconostoc mesenteroides subsp. mesenteroides ATCC 8293
Source: RegPrecise 3
Regulator type: RNA regulatory element
Size: 2 genes in 1 operons
Method: comparative genomics reconstruction; positions are relative to the first gene's start codon

Regulated operons:
- rplU-rpmA. Element: AGCATAGCTACAACC... at -96 (score 46.3). Genes: rplU (LEUM_1326): LSU ribosomal protein L21p; rpmA (LEUM_1325): LSU ribosomal protein L27p.

Regulon: L21_leader regulon
Biological process: Ribosome biogenesis
Regulator family: RF00559
Regulog: L21_leader - Lactobacillaceae
